MNXR111680: 2-fluorobenzoate,NADH:oxygen oxidoreductase (1,2-hydroxylating)

Reaction: NADH + H(+) + 2-fluorobenzoic acid + O2 = 6-Fluorocyclohexadiene-cis,cis-1,2-diol-1-carboxylate + NAD(+)
Mass and charge balanced.
Compounds:
- NADH (MNXM10; chebi:57945), C21H27N7O14P2, charge -2, SMILES NC(=O)C1=CN([C@@H]2O[C@H](COP(=O)([O-])OP(=O)([O-])OC[C@H]3O[C@@H](N4C=NC5=C4N=CN=C5N)[C@H](O)[C@@H]3O)[C@@H](O)[C@H]2O)C=CC1
- H(+) (MNXM1; mnx:PROTON), H, charge 1, SMILES [H+]
- 2-fluorobenzoic acid (MNXM5462; chebi:19577), C7H5FO2, charge 0, SMILES O=C(O)C1=CC=CC=C1F
- O2 (MNXM735438; chebi:15379), O2, charge 0, SMILES O=O
- 6-Fluorocyclohexadiene-cis,cis-1,2-diol-1-carboxylate (MNXM6949; chebi:80523), C7H7FO4, charge 0, SMILES O=C(O)[C@@]1(O)C(F)=CC=C[C@@H]1O
- NAD(+) (MNXM8; chebi:57540), C21H26N7O14P2, charge -1, SMILES NC(=O)C1=CC=C[N+]([C@@H]2O[C@H](COP(=O)([O-])OP(=O)([O-])OC[C@H]3O[C@@H](N4C=NC5=C4N=CN=C5N)[C@H](O)[C@@H]3O)[C@@H](O)[C@H]2O)=C1
EC numbers: 1.14.12.10 (benzoate 1,2-dioxygenase)

The same reaction in each source database:
- KEGG R08101 (2-fluorobenzoate,NADH:oxygen oxidoreductase (1,2-hydroxylating)): 2-Fluorobenzoate + NADH + H+ + Oxygen <=> 6-Fluorocyclohexadiene-cis,cis-1,2-diol-1-carboxylate + NAD+
- ModelSEED rxn07890 (2-fluorobenzoate,NADH:oxygen oxidoreductase (1,2-hydroxylating); R08101): NADH + O2 + H+ + 2-Fluorobenzoate = NAD + 6-Fluorocyclohexadiene-cis,cis-1,2-diol-1-carboxylate
